dnajb1a (ZFIN:ZDB-GENE-040801-90)
Organism: Danio rerio
Type: Gene Ontology causal activity model

Annotated activities:
- dnajb1a acts causally upstream of or within lens development in camera-type eye [PMID 27218149]